A KEGG ortholog group

## Reactions catalysed
* UDP-glucuronate + NAD+ <=> UDP-L-Ara4O + CO2 + NADH + H+ (R07658)
* 10-Formyltetrahydrofolate + UDP-L-Ara4N <=> Tetrahydrofolate + UDP-L-Ara4FN (R07660)

## Pathways
* O-Antigen nucleotide sugar biosynthesis (map00541)
* Metabolic pathways (map01100)
* Biosynthesis of nucleotide sugars (map01250)
* Cationic antimicrobial peptide (CAMP) resistance (map01503)

## Modules
* Und-P-alpha-L-Ara4N biosynthesis, UDP-Glc => UDP-L-Ara4FN => Und-P-alpha-L-Ara4N (M00761)

## Functional classification
* Enzymes > 1. Oxidoreductases > 1.1  Acting on the CH-OH group of donors > 1.1.1  With NAD+ or NADP+ as acceptor > 1.1.1.305  UDP-glucuronic acid dehydrogenase (UDP-4-keto-hexauronic acid decarboxylating)
* Enzymes > 2. Transferases > 2.1  Transferring one-carbon groups > 2.1.2  Hydroxymethyl-, formyl- and related transferases > 2.1.2.13  UDP-4-amino-4-deoxy-L-arabinose formyltransferase

Name of this ortholog: UDP-4-amino-4-deoxy-L-arabinose formyltransferase / UDP-glucuronic acid dehydrogenase (UDP-4-keto-hexauronic acid decarboxylating)
KEGG ortholog K10011
Symbol: arnA, pmrI
EC: 2.1.2.13, 1.1.1.305

## Genes in model organisms
* Escherichia coli K-12 MG1655: arnA
* Pseudomonas aeruginosa PAO1: arnA

## References
* Breazeale SD et al. A formyltransferase required for polymyxin resistance in Escherichia coli and the modification of lipid A with 4-Amino-4-deoxy-L-arabinose. Identification and function oF UDP-4-deoxy-4-formamido-L-arabinose. J Biol Chem 280:14154-67 (2005) doi:10.1074/jbc.M414265200
